MNXR134903: 15-methyl-3-hydroxy-hexa-decanoyl-ACP hydro-lyase

Reaction: 15-methyl-trans-hexa-dec-2-enoyl-ACP (MNXM8027) + H2O (WATER) = 15-methyl-3-hydroxy-hexa-decanoyl-ACP (MNXM9706)
Not balanced or not checked.
Compounds:
- 15-methyl-trans-hexa-dec-2-enoyl-ACP (MNXM8027; seedM:cpd11543)
- H2O (WATER; mnx:WATER), H2O, charge 0, SMILES [H]O[H]
- 15-methyl-3-hydroxy-hexa-decanoyl-ACP (MNXM9706; seedM:cpd11542)
EC numbers: 4.2.1.0

The same reaction in each source database:
- ModelSEED rxn05406 (15-methyl-3-hydroxy-hexa-decanoyl-ACP hydro-lyase): 15-methyl-3-hydroxy-hexa-decanoyl-ACP = H2O + 15-methyl-trans-hexa-dec-2-enoyl-ACP
